Automatic matches of the figure's words to Homo sapiens gene names (unchecked): EEF1A2, GPI, AKR1C1, GYPE

Caption: The Basal Ganglia network with DP (Direct Pathway) and IP (Indirect Pathway) specified.
Paper: Computational model of precision grip in Parkinson's disease: a utility based approach. Ankur Gupta, et al. Front Comput Neurosci. 2013;7:172. PMC3845796, F5
Pathway figure: The Basal Ganglia network with DP (Direct Pathway) and IP (Indirect Pathway) specified
